# DNA repair protein RadC (radC, PA5319)

Organism: Pseudomonas aeruginosa PAO1
Location: Cytoplasmic

## Reactions
DEOXYNUCLEOTIDESM + ATP + Deoxynucleotides => AMP + diphosphate + Deoxynucleotides